mitotic-spindle organizing protein 2A/2B
KEGG ortholog K16574
Symbol: MZT2A_B

Functional classification:
- KEGG Orthology (KO) > Brite Hierarchies > Protein families: genetic information processing > Chromosome and associated proteins
- KEGG Orthology (KO) > Brite Hierarchies > Protein families: signaling and cellular processes > Cytoskeleton proteins
- Chromosome and associated proteins > Eukaryotic type > Centrosome formation proteins > Microtubules and associated factors > gamma-tubulin ring complex
- Cytoskeleton proteins > Eukaryotic cytoskeleton proteins > Microtubules > Tubulin-binding proteins > Gamma-tubulin complex components

Genes in model organisms:
- Homo sapiens (human): MZT2A, MZT2B
- Mus musculus (house mouse): Mzt2
- Rattus norvegicus (rat): Mzt2
- Danio rerio (zebrafish): mzt2b

References:
- Teixido-Travesa N et al. The gammaTuRC revisited: a comparative analysis of interphase and mitotic human gammaTuRC redefines the set of core components and identifies the novel subunit GCP8. Mol Biol Cell 21:3963-72 (2010) doi:10.1091/mbc.E10-05-0408
